Reactions and enzymes of one metabolic pathway
1. alpha-D-glucose 6-phosphate = beta-D-fructofuranose 6-phosphate
   enzyme: glucose-6-phosphate isomerase (EC 5.3.1.9) [Homo sapiens GPI; Mus musculus Gpi; Saccharomyces cerevisiae S288C PGI1; Escherichia coli K-12 pgi; Arabidopsis thaliana PGI1, PGIC; Bacillus subtilis subsp. subtilis str. 168 pgi]
   note: reversible; natural substrates
   ids: KEGG R02740; MetaCyc PGLUCISOM-RXN; BRENDA BR240
2. ATP + D-mannose = ADP + D-mannose 6-phosphate
   enzyme: hexokinase (EC 2.7.1.1) [Homo sapiens HKDC1, HK1, HK2, HK3, GCK; Mus musculus Hkdc1, Hk1, Hk2, Hk3, Gck; Saccharomyces cerevisiae S288C HXK1, HXK2; Arabidopsis thaliana HXK1, HXK2, HXK3, At3g20040, At1g47840, At4g37840]; glucokinase (EC 2.7.1.2) [Saccharomyces cerevisiae S288C EMI2, GLK1; Escherichia coli K-12 glk; Bacillus subtilis subsp. subtilis str. 168 glcK]; fructokinase (EC 2.7.1.4) [Escherichia coli K-12 mak; Arabidopsis thaliana At2g31390, At1g06030, At1g06020, At3g59480, At4g10260, At1g66430, At5g51830, At1g50390; Bacillus subtilis subsp. subtilis str. 168 gmuE]; allose kinase (EC 2.7.1.55) [Escherichia coli K-12 alsK]; N-acylmannosamine kinase (EC 2.7.1.60) [Homo sapiens GNE, NAGK; Mus musculus Gne, Nagk; Escherichia coli K-12 nanK]; mannokinase (EC 2.7.1.7)
   note: natural substrates
   ids: KEGG R01326; MetaCyc MANNKIN-RXN; SABIO-RK 575; BRENDA BR47797
3. 1,5-anhydro-D-mannitol + reduced [NADPH-hemoprotein reductase] + dioxygen = D-mannopyranose + oxidized [NADPH-hemoprotein reductase] + H2O
   enzyme: unspecific monooxygenase (EC 1.14.14.1) [Homo sapiens CYP1A1, CYP1A2, CYP1B1, CYP26C1, CYP2A7, CYP2A13, CYP2C8, CYP2C9, CYP2C18, CYP2C19, CYP2D7, CYP2E1; Mus musculus Cyp1a1, Cyp1a2, Cyp1b1, Cyp2c37, Cyp2c38, Cyp2c39, Cyp2c54, Cyp2c55, Cyp26c1, Cyp2a4, Cyp2a5, Cyp2a12; Arabidopsis thaliana CYP86A2, CYP86A4, CYP86A7, CYP86A8; Bacillus subtilis subsp. subtilis str. 168 cypB, cypD]
   note: natural substrates, generic, protein
   ids: MetaCyc RXN-13064
4. D-Mannose 6-phosphate = D-fructose 6-phosphate
   enzyme: mannose-6-phosphate isomerase (EC 5.3.1.8) [Homo sapiens MPI; Mus musculus Mpi; Saccharomyces cerevisiae S288C PMI40; Escherichia coli K-12 manA; Arabidopsis thaliana PMI1, PMI2; Bacillus subtilis subsp. subtilis str. 168 manA, gmuF, yvyI]; glucose-6-phosphate isomerase (EC 5.3.1.9) [Homo sapiens GPI; Mus musculus Gpi; Saccharomyces cerevisiae S288C PGI1; Escherichia coli K-12 pgi; Arabidopsis thaliana PGI1, PGIC; Bacillus subtilis subsp. subtilis str. 168 pgi]
   note: natural substrates
   ids: KEGG R00772,R01819; MetaCyc MANNPISOM-RXN; SABIO-RK 1124; BRENDA BR239
5. 1,5-anhydro-D-mannitol + NADP+ = 1,5-anhydro-D-fructose + NADPH + H+
   enzyme: 1,5-anhydro-D-fructose reductase (EC 1.1.1.263) [Homo sapiens AKR1E2; Mus musculus Akr1e2]; 1,5-anhydro-D-fructose reductase (1,5-anhydro-D-mannitol-forming) (EC 1.1.1.292)
   note: natural substrates
   ids: KEGG R08194; MetaCyc 1.1.1.292-RXN; SABIO-RK 12775,12855; BRENDA BR48796
6. 1,5-anhydro-D-fructose + NADH = 1,5-anhydro-D-mannitol + NAD+
   enzyme: 1,5-anhydro-D-fructose reductase (EC 1.1.1.263) [Homo sapiens AKR1E2; Mus musculus Akr1e2]; 1,5-anhydro-D-fructose reductase (1,5-anhydro-D-mannitol-forming) (EC 1.1.1.292)
   note: natural substrates
   ids: MetaCyc 1.1.1.292-RXN_WOP; SABIO-RK 12776; BRENDA BS383538
Gene names in square brackets are Swiss-Prot proteins with that EC number.

Pathway: 1,5-anhydrofructose degradation (MetaCyc pathway; reactions matched in BKMS-react)